Reaction: UDP (MNXM1102130) + alpha-D-Galp-(1->3)-[alpha-L-Fucp-(1->2)]-beta-D-Galp-(1->3)-beta-D-GlcpNAc-(1->3)-beta-D-Galp-(1->4)-beta-D-Glcp-(1->1')-Cer (MNXM4447) = IV2Fuc-Lc4Cer (MNXM730679) + UDP-D-galactose (MNXM741191)
Not balanced or not checked.

The same reaction in each source database:
- KEGG: UDP-D-galactose + IV2Fuc-Lc4Cer <=> UDP + Type IB glycolipid

Names: fucosylgalactoside 3-alpha-galactosyltransferase
EC numbers: 2.4.1.37 (fucosylgalactoside 3-alpha-galactosyltransferase)
Source identifiers: KEGG R06168
MetaNetX MNXR149121
